1-phosphofructokinase
EC 2.7.1.56
Class: Transferases > Transferring phosphorus-containing groups > Phosphotransferases with an alcohol group as acceptor
Systematic name: ATP:D-fructose-phosphate 6-phosphotransferase
Also called: fructose-1-phosphate kinase; 1-phosphofructokinase (phosphorylating); D-fructose-1-phosphate kinase; fructose 1-phosphate kinase; phosphofructokinase 1

Reaction:
- ATP + D-fructose 1-phosphate = ADP + D-fructose 1,6-bisphosphate

Reactions in KEGG:
- D-Tagatose 6-phosphate + ATP <=> D-Tagatose 1,6-bisphosphate + ADP (R03236)
- ATP + D-Fructose 1-phosphate <=> ADP + beta-D-Fructose 1,6-bisphosphate (R02071)
- ATP + D-Fructose 1-phosphate <=> ADP + D-Fructose 1,6-bisphosphate (R13203)

Substrates:
- ATP; D-fructose 1-phosphate

Products:
- ADP; D-fructose 1,6-bisphosphate

Pathways:
- Fructose and mannose metabolism (map00051)
- Metabolic pathways (map01100)

Comment:
- ITP, GTP or UTP can replace ATP.

Orthologs:
- 1-phosphofructokinase (fruK, K00882): E. coli fruK

History:
- EC 2.7.1.56 created 1972

References:
- Reeves RE et al. 1-Phosphofructokinase from an anaerobe. J Biol Chem 241:1257-61 (1966) PMID:4222878
- Sapico V and Anderson RL. D-fructose 1-phosphate kinase and D-fructose 6-phosphate kinase from Aerobacter aerogenes. A comparative study of regulatory properties. J Biol Chem 244:6280-8 (1969) PMID:4242639
